Organism: Mammalia
Source: CORUM
Cell line: transfected CHO cells
Purification: cosedimentation through density gradients
Reference: PMID 10748068

Subunits (2):
- Nptxr: Neuronal pentraxin receptor
- NPTX2: Neuronal pentraxin-2

Complex: Nptxr-NPTX2 complex
NP1 and NP2 are secreted, exist as higher order multimers (probably pentamers), and interact with taipoxin and taipoxin-associated calcium-binding protein 49 (TCBP49). NPR is expressed on the cell membrane and does not bind taipoxin or TCBP49 by itself, but it can form heteropentamers with NP1 and NP2 that can be released from cell membranes. NPR only forms oligomeric complexes when co-expressed with NP1 and NP2. NP1-NPR and NP2-NPR complexes are extremely stable. NP1 and NP2 exist as higher order multimers (probably pentamers). NPR is the first pentraxin that does not form pentamers or decamers by itself.
Synonyms: Npr-NP2 complex
Functions: neuronal pentraxin receptor activity; pentraxin binding; synaptic transmission
